plastoquinol-9 biosynthesis I

Organism: Arabidopsis thaliana
Source: AraCyc PMN 17

Reactions in order:
1. 3-(4-hydroxyphenyl)pyruvate + dioxygen => CO2 + homogentisate (EC 1.13.11.27; 4-HYDROXYPHENYLPYRUVATE-DIOXYGENASE-RXN)
   enzyme: 4-hydroxyphenylpyruvate dioxygenase, encoded by PDS1 (AT1G06570.1)
2. all-trans-nonaprenyl pyrophosphate + homogentisate + H+ => 2-methyl-6-all-trans-nonaprenyl-1,4-benzoquinol + CO2 + pyrophosphate (EC 2.5.1.117; RXN-2761)
   enzyme: homogentisate solanesyltransferase, encoded by PDS2 (AT3G11945); located in chloroplast envelope; evidence: PMID 16989822, 20400515. Note: This enzyme functions as a homogentisate prenyltransferase when expressed heterologously in membrane fractions of E.coli with an enzymatic activity of 5 pmol min^-1 mg^-1 protein [PMID 16989822]. This enzyme works best with homogentisate as a prenyl acceptor. Under initial experimental conditions, the protein seemed to have the highest activity with farnesyl diphosphate and geranylgeranyl diphosphate. However, the addition of of 0.12 mM n-dodecyl b-D-maltoside significantly increased the activity of the enzyme toward solanesyl diphosphate (SDP), most likely because this detergent solubilized the long chain SDP compound [PMID 16989822]. Based on studies of HST from Chlamydomonas reinhardtii, spinach, and Arabidopsis, a model for the mechanism of this enzyme has been proposed. It is hypothesized the HST binds to prenyl diphosphate in distinct manners to form at least two alternative complexes that go on to react differently with homogentisate and prenylate it prior to or after it becomes decarboxylated. It is also supposed that the larger SDPsubstrate binds tightly and preferentially in the mode that favors prenylation with decarboxylation. [PMID 20400515]. Overexpression of this HST enzyme in Arabidopsis plants causes increased accumuation of plastoquinone-9 and, surprisingly, tocochromanols (primarily α-tocopherol). While the former is likely due to the activity of HST with SDP, directly upstream of plastoquinone-9 biosynthesis, the effect of HST on tocopherol accumulation is hypothesized to be indirect [PMID 16989822].
   enzyme: homogentisate solanesyltransferase, encoded by AT3G11950
3. S-adenosyl-L-methionine + 2-methyl-6-all-trans-nonaprenyl-1,4-benzoquinol => plastoquinol-9 + S-adenosyl-L-homocysteine + H+ (EC 2.1.1.295; RXN-2762)
   enzyme: 2-methyl-6-solanyl-1,4-benzoquinone methyltransferase, encoded by VTE3 (AT3G63410); located in chloroplast; evidence: PMID 14508009. Note: The vte3 mutant plants have a significant decrease in alpha and gamma-tocopherol content, and an increase of beta and delta-tocopherol content. It provided genetic evidence that the vte3 locus is responsible for the MPBQ methyltransferase activity and is involved in tocopherol biosynthesis. In addition, plastoquinone level is also significantly decreased in the vte3 mutants which indicates that vte3 is also involved in plastoquinone biosynthesis. Vte3 was expressed in E.coli and in-vitro assay demonstrated that it encodes the MPBQ/MSBQ methyltransferase and the enzyme uses both MPBQ and MSBQ as substrates.

Genes (4): PDS1, HST, AT3G11950, APG1

Identifier: PWY-1581
Pathway class: Plastoquinol Biosynthesis
Part of: superpathway of plastoquinol biosynthesis
References: PMID 14508009, 3985624, 7022156

Summary:
Supporting evidence for this pathway in Arabidopsis thaliana col: This pathway is on the list of Common Viridiplantae Pathways (CVP) generated for the COMET project, which includes pathways that are thought to be present in all or most Viridiplantae species including algae. All UPP pathways are automatically imported into databases regardless of Pathologic predictions. Summary from MetaCyc: General Background Plastoquinones (PQ) are benzoquinone electron carriers that can function as acceptor/donor for either one or two electrons. They are analogs of ubiquinones (Coenzyme Q), with two methyl groups substituting the methoxy groups found in Q. The fully reduced form is called a plastoquinol. Plastoquinones are found in the chloroplasts of higher plants, red, brown and green algae, and in cyanobacteria, and are important members of the photosynthetic electron transfer chain, where they carry electrons from photosystem II to the cytochrome b6f complex. Plastoquinones also serve as a membrane-associated two-electron carriers in other respiratory electron transport chains. In fact, it has been shown that in cyanobacteria essentially all electron transport through unbound quinones proceeds via PQ in cyanobacterial thylakoids. Apart from PQ the only quinone found in thylakoids is phylloquinone (vitamin K1), which is associated with PS I. Plastoquinones also serve as cofactors involved in the desaturation of 15-cis-phytoene in the synthesis of carotenoids (see trans-lycopene biosynthesis II (oxygenic phototrophs and green sulfur bacteria)). Plastoquinone was isolated originally in 1946 from alfalfa, but was not identified at the time. It was rediscovered in 1959 and its structure was described in the same year (see [PMID 7022156]). About This Pathway The pathway for the biosynthesis of plastoquinone in plants starts with 3-(4-hydroxyphenyl)pyruvate, which is converted to homogentisate. homogentisate is a branching point in the formation of plastoquinones and tocopherols. The committed step in plastoquinone biosynthesis is condensation of homogentisate and all-trans-nonaprenyl pyrophosphate, which is catalyzed by homogentisate solanyltransferase. A different enzyme (homogentisate phytyltransferase) catalyzes the condensation of homogentisate with phytyl pyrophosphate, the committed step for biosynthesis of tocopherols (see vitamin E biosynthesis (tocopherols)). The plastoquinone biosynthesis in cyanobacteria is different than that of plants (see plastoquinol-9 biosynthesis II).
